EC 2.7.1.35: pyridoxal kinase (BRENDA) (part 1 of 5)
Reaction: ATP + pyridoxal = ADP + pyridoxal 5'-phosphate
Class: Transferases > Transferring phosphorus-containing groups > Phosphotransferases with an alcohol group as acceptor
Synonyms: ePL kinase, ePL kinase 1, hPL kinase, HPLK, kinase (phosphorylating), pyridoxal, kinase, pyridoxal (phosphorylating), PdxK, PKH, PL kinase, PLK, Plk1, PM kinase, PN kinase, PN/PL/PM kinase, pyridoxal 5-phosphate-kinase, pyridoxal kinase, pyridoxal kinase 1, pyridoxal kinase PKL, pyridoxal kinase-like protein SOS4, pyridoxal phosphokinase, pyridoxal/pyridoxine kinase, pyridoxamine kinase, pyridoxine kinase, pyridoxine/pyridoxal/pyridoxamine kinase, salt overly sensitive4, SAV0580, Sos4, vitamin B6 kinase
BRENDA pathways: vitamin B1 metabolism; vitamin B6 metabolism
KEGG pathways: Thiamine metabolism; Vitamin B6 metabolism
MetaCyc pathways: 4-amino-2-methyl-5-diphosphomethylpyrimidine biosynthesis II; hydroxymethylpyrimidine salvage; pyridoxal 5'-phosphate salvage I; pyridoxal 5'-phosphate salvage II (plants); thiamine diphosphate salvage IV (yeast); thiamine phosphate formation from pyrithiamine and oxythiamine (yeast)

Protein:
- Rattus norvegicus, Bos taurus, Enterococcus faecalis, Homo sapiens, Lacticaseibacillus casei, Lactobacillus delbrueckii subsp. bulgaricus, Meleagris gallopavo, Mus musculus, Neurospora crassa, Oryctolagus cuniculus, Saccharomyces cerevisiae, Saccharomyces pastorianus, Ovis aries, Sus scrofa, Trypanosoma brucei, Bacillus subtilis, Plasmodium falciparum, Pseudomonas aeruginosa, Pseudomonas aeruginosa PAO, Escherichia coli, Escherichia coli BW25113 [Takeuchi 1985, McCormick 1961a, McCormick 1961b, Hirakawa-Sakurai 1993, Kerry 1986a, Solomon 1976, Chern 1975a, Gaeng 1973, Arone 1989, Abercrombie 1980, Karawya 1981, Kwok 1986, Neary 1972, Chern 1975b, Kerry 1986b, Kwok 1979, Karawya 1982, Li 2002, Maras 1999, Laine-Cessac 1997a, Lee 2000, Scott 1997, Cho 1997, Laine-Cessac 1997b, Fong 2002]
- further papers [Park 2004, Cheung 2003, Li 2004, Wrenger 2005, Newman 2006a, Kim 2005, Flanagan 2006, Bach 2005, Newman 2006b, Kwak 2009a, Mueller 2009, Jones 2012, Kim 2016, di Salvo 2015, Navarro 2013, Kimura 2014]
- K-12; Escherichia coli [Yang 1998]
- ecotype Col-0; Arabidopsis thaliana [Rueschhoff 2013]
- ecotype Columbia; Arabidopsis sp. [Shi 2002]
- kinase 1; Escherichia coli [di Salvo 2004]
- male Mongolian gerbil; Meriones unguiculatus [Hwang 2004]
- A0A0F7J8S0; Salmonella enterica subsp. enterica serovar Typhimurium [Deka 2019]
- A0A0G2YFI9; Leishmania donovani, Leishmania donovani MHOM/80/IN/Dd8 [Kumar 2018, Are 2020]
- A0A0H3JTP0; Staphylococcus aureus, Staphylococcus aureus ATCC 700699 [Nodwell 2014]
- A0A1C3KUB4; Plasmodium falciparum [Kronenberger 2014]
- C6KT01; Plasmodium falciparum [Gao 2019]
- PDXK (O00764); Homo sapiens [di Salvo 2004, Kaestner 2007, Cao 2006, Musayev 2007, Gandhi 2009, Gandhi 2012, Ramos 2019, Mascolo 2019]
- Pdxk (O35331); Rattus norvegicus [Kwak 2009b]
- pdxK (P40191); Escherichia coli [Safo 2006, Castro-Fernandez 2014]
- PDXK (P82197); Ovis aries [Tang 2005]
- Pdxk (Q1PCB1); Bombyx mori [Shi 2007, Huang 2011]
- Pdxk (Q7KUC2); Drosophila melanogaster [Mascolo 2019]
- pdxY (P77150); Escherichia coli [Kim 2017]
- PK (Q8W1X2); Arabidopsis thaliana [Gonzalez 2007]
- PKL (A4K866), PKL (A4K867); Brassica napus [Yu 2008]
- PVX_113935 (A5K1Z8); Plasmodium vivax, Plasmodium vivax Salvador I [Kimura 2014]
- Tc00.1047053509059.50 (Q4D946); Trypanosoma cruzi, Trypanosoma cruzi CL Brener [Kimura 2014]

Reaction and mechanism:
- ATP + pyridoxal = ADP + pyridoxal 5'-phosphate (mechanism); Ovis aries [Li 2004]

Natural substrates and products:
- ATP + pyridoxal -> ADP + pyridoxal 5'-phosphate; Plasmodium falciparum, Pseudomonas aeruginosa, Pseudomonas aeruginosa PAO, Escherichia coli, Escherichia coli BW25113, Homo sapiens, Trypanosoma cruzi, Plasmodium vivax, Plasmodium vivax Salvador I, Trypanosoma cruzi CL Brener, Salmonella enterica subsp. enterica serovar Typhimurium, Leishmania donovani, Leishmania donovani MHOM/80/IN/Dd8, Drosophila melanogaster [Kronenberger 2014, Kim 2016, di Salvo 2015, Navarro 2013, Kimura 2014, Gao 2019, Kim 2017, Deka 2019, Kumar 2018, Are 2020, Mascolo 2019]
- ATP + pyridoxal -> ADP + pyridoxal 5'-phosphate (generates the active form of vitamin B6, which serves as cofactor for many enzymes); Bacillus subtilis, Ovis aries, Plasmodium falciparum, Escherichia coli, Homo sapiens [Park 2004, Li 2004, Tang 2005, Wrenger 2005, di Salvo 2004]
- ATP + pyridoxal -> ADP + pyridoxal 5'-phosphate (generates the active form of vitamin B6, which serves as cofactor for many enzymes, increased enzyme activity detected 12-24 h after ischemia, pyridoxal 5'-phosphate essential for the synthesis of some neurotransmitters); Meriones unguiculatus [Hwang 2004]
- ATP + pyridoxal -> ADP + pyridoxal 5'-phosphate (generates the active form of vitamin B6, which serves as cofactor for many enzymes, interaction of pyridoxal kinase with pyridoxal 5'-phosphate dependent enzymes seems to be important for providing sufficient amounts of enzyme cofactor); Sus scrofa [Cheung 2003]
- ATP + pyridoxal -> ADP + pyridoxal 5'-phosphate (important enzyme involved in bioactivation of vitamin B6); Sus scrofa [Fong 2002]
- ATP + pyridoxal -> ADP + pyridoxal 5'-phosphate (key enzyme in transformation of vitamin B6 to pyridoxal 5'-phosphate. Pyridoxal 5'-phosphate is the crucial cofactor required by numerous enzymes involved in the metabolism of amino acids and the synthesis of many neurotransmitters); Ovis aries [Li 2002]
- ATP + pyridoxal -> ADP + pyridoxal 5'-phosphate (the SOS4 gene encodes a pyridoxal kinase that functions upstream of ethylene and auxin in root hair development, SOS4 is required for the initiation and tip growth of root hairs); Arabidopsis sp. [Shi 2002]
- ATP + pyridoxal -> ADP + pyridoxal 5'-phosphate (the pdxY gene encodes a novel pyridoxal kinase involved in the salvage pathway of pyridoxal 5'-phosphate biosynthesis. The pyridoxal kinase PdxY and the pyridoxine/pyridoxal/pyridoxamine kinase PdxK are the only physiologically important B6 vitamer kinases in Escherichia coli and their function is confined to the pyridoxal 5'-phosphate salvage pathway); Escherichia coli [Yang 1998]
- ATP + pyridoxal => ADP + pyridoxal 5'-phosphate; Homo sapiens [Ramos 2019]
- ATP + pyridoxamine -> ADP + pyridoxamine 5'-phosphate; Salmonella enterica subsp. enterica serovar Typhimurium, Leishmania donovani, Leishmania donovani MHOM/80/IN/Dd8 [Deka 2019, Are 2020]
- ATP + pyridoxamine => ADP + pyridoxamine 5'-phosphate; Homo sapiens [Ramos 2019]
- ATP + pyridoxine -> ADP + pyridoxine 5'-phosphate; Leishmania donovani, Leishmania donovani MHOM/80/IN/Dd8 [Are 2020]
- ATP + pyridoxine => ADP + pyridoxine 5'-phosphate; Homo sapiens [Ramos 2019]

Substrates and products:
- docking analysis of potent antimalarials to the enzyme, molecular docking indicates potential binding modes of methyl (1S)-1-[3-hydroxy-5-(hydroxymethyl)-2-methylpyridin-4-yl]-2,3,4,9-tetrahydro-1H-pyrido[3,4-b]indole-3-carboxylate, methyl N-[[3-hydroxy-5-(hydroxymethyl)-2-methylpyridin-4-yl]methyl]tryptophanate, and methyl N-[[3-hydroxy-5-(hydroxymethyl)-2-methylpyridin-4-yl]methyl]histidinate as substrates of PfPdxK. PfPdxK is strongly implicated in the phosphorylation of methyl (1S)-1-[3-hydroxy-5-(hydroxymethyl)-2-methylpyridin-4-yl]-2,3,4,9-tetrahydro-1H-pyrido[3,4-b]indole-3-carboxylate, methyl N-[[3-hydroxy-5-(hydroxymethyl)-2-methylpyridin-4-yl]methyl]tryptophanate, and methyl N-[[3-hydroxy-5-(hydroxymethyl)-2-methylpyridin-4-yl]methyl]histidinate into their active forms; Plasmodium falciparum [Gao 2019]
- no activity with GTP; Homo sapiens [Kaestner 2007]
- pyridoxal kinase catalyzes the forward reactions with pyridoxal, pyridoxamine, and pyridoxine, while pyridoxal phosphotase (PL phosphatase, PDXP, EC 3.1.3.74) catalyzes the reverse reaction of dephophorylation; Homo sapiens [Ramos 2019]
- substrate binding strutures analysis from cyrstal structure of the enzyme-ligand complex, overview. ATP is covalently attached to Lys233 via a Schiff base linkage. In StPLK, the alpha-phosphate of ADP interacts with Ser201, Thr235, and nearby water molecule. The beta-phosphate of ADP interacts with Gly236, Asn164, one Mg2+ ion, and a few water molecules. Pyridoxal is covalently attached to an active site lysine residue (Lys233) forming a Schiff base, as well as to ADP, and a Mg2+ ion. Active site structure. Structure comparisons with other pyridoxal kinases from other species; Salmonella enterica subsp. enterica serovar Typhimurium [Deka 2019]
- the enzyme possesses also a 4-amino-5-hydroxymethyl-2-methylpyrimidine kinase activity; Bacillus subtilis [Newman 2006a]
- the reactive Cys110 residue in the lid region forms a hemithioactetal intermediate with the 4'-aldehyde of pyridoxal. This hemithioacetal, in concert with the catalytic Cys214, increases the nucleophilicity of the pyridoxal 5'-OH group for the inline displacement reaction with the gamma-phosphate of ATP; Staphylococcus aureus, Staphylococcus aureus ATCC 700699 [Nodwell 2014]
- ATP + 4'-deoxypyridoxine -> ADP + 4'-deoxypyridoxine 5'-phosphate; Homo sapiens [Kaestner 2007]
- ATP + 4'-O-methylpyridoxine -> ADP + 4'-O-methylpyridoxine 5'-phosphate; Homo sapiens [Kaestner 2007]
- ATP + 4-amino-5-hydroxymethyl-2-methylpyrimidine -> ADP + 4-amino-5-phosphomethyl-2-methylpyrimidine; Bacillus subtilis [Park 2004]
- ATP + 4-amino-5-hydroxymethyl-2-methylpyrimidine -> ADP + 4-amino-5-phosphomethyl-2-methylpyrimidine (reaction of EC 2.7.1.49); Staphylococcus aureus, Staphylococcus aureus ATCC 700699 [Nodwell 2014]
- ATP + 4-deoxypyridoxine -> ADP + 4-deoxypyridoxine 5'-phosphate; Saccharomyces pastorianus, Rattus norvegicus, Bos taurus, Enterococcus faecalis, Lacticaseibacillus casei [McCormick 1961b]
- ATP + 5-deoxypyridoxal -> ADP + ?; Saccharomyces pastorianus, Rattus norvegicus, Bos taurus, Enterococcus faecalis, Lacticaseibacillus casei [McCormick 1961b]
- ATP + ginkgotoxin -> ? (ginkgotoxin (from leaves of Ginkgo biloba) acts as pseudo-substrate for pyridoxal kinase with a Km value of 0.0297 mM); Leishmania donovani, Leishmania donovani MHOM/80/IN/Dd8 [Are 2020]
- ATP + ginkgotoxin -> ? (ginkgotoxin is an effective pseudosubstrate); Trypanosoma brucei [Jones 2012]
- ATP + ginkgotoxin -> ADP + ginkgotoxin 5'-phosphate; Homo sapiens [Kaestner 2007]
- ATP + methyl (1S)-1-[3-hydroxy-5-(hydroxymethyl)-2-methylpyridin-4-yl]-2,3,4,9-tetrahydro-1H-pyrido[3,4-b]indole-3-carboxylate -> ADP + methyl (1S)-1-[3-hydroxy-5-(hydroxymethyl)-2-methylpyridin-4-yl]-2,3,4,9-tetrahydro-1H-pyrido[3,4-b]indole-3-carboxylate 5'-phosphate; Plasmodium falciparum [Gao 2019]
- ATP + methyl N-[[3-hydroxy-5-(hydroxymethyl)-2-methylpyridin-4-yl]methyl]histidinate -> ADP + methyl N-[[3-hydroxy-5-(hydroxymethyl)-2-methylpyridin-4-yl]methyl]histidinate 5'-phosphate; Plasmodium falciparum [Gao 2019]
- ATP + methyl N-[[3-hydroxy-5-(hydroxymethyl)-2-methylpyridin-4-yl]methyl]tryptophanate -> ADP + methyl N-[[3-hydroxy-5-(hydroxymethyl)-2-methylpyridin-4-yl]methyl]tryptophanate 5'-phosphate; Plasmodium falciparum [Gao 2019]
- ATP + omega-methylpyridoxal -> ADP + omega-methylpyridoxal 5'-phosphate; Saccharomyces pastorianus, Rattus norvegicus, Bos taurus, Enterococcus faecalis, Lacticaseibacillus casei [McCormick 1961b]
- ATP + pyridoxal -> ADP + pyridoxal 5'-phosphate; Rattus norvegicus, Meleagris gallopavo, Mus musculus, Homo sapiens, Saccharomyces cerevisiae, Bos taurus, Oryctolagus cuniculus, Neurospora crassa, Enterococcus faecalis, Lacticaseibacillus casei, Lactobacillus delbrueckii subsp. bulgaricus, Saccharomyces pastorianus, Ovis aries, Sus scrofa, Arabidopsis sp., Escherichia coli, Trypanosoma brucei, Bacillus subtilis, Plasmodium falciparum, Meriones unguiculatus, Bombyx mori, Staphylococcus aureus, Staphylococcus aureus ATCC 700699 [Takeuchi 1985, McCormick 1961a, McCormick 1961b, Hirakawa-Sakurai 1993, Kerry 1986a, Solomon 1976, Chern 1975a, Gaeng 1973, Arone 1989, Abercrombie 1980, Karawya 1981, Kwok 1986, Neary 1972, Chern 1975b, Kerry 1986b, Kwok 1979, Karawya 1982, Li 2002, Maras 1999, Shi 2002, Yang 1998, Laine-Cessac 1997a, Lee 2000, Scott 1997, Cho 1997]
- ATP + pyridoxal -> ADP + pyridoxal 5'-phosphate; further papers [Laine-Cessac 1997b, Fong 2002, Park 2004, Cheung 2003, Li 2004, Tang 2005, Wrenger 2005, Hwang 2004, di Salvo 2004, Kim 2005, Kaestner 2007, Newman 2006b, Cao 2006, Musayev 2007, Gandhi 2009, Huang 2011, Jones 2012, Nodwell 2014]
- ATP + pyridoxal -> ADP + pyridoxal 5'-phosphate (no substrate: GTP); Homo sapiens [Kaestner 2007]
- ATP + pyridoxal -> ADP + pyridoxal 5'-phosphate (preferred substrate); Salmonella enterica subsp. enterica serovar Typhimurium [Deka 2019]
- ATP + pyridoxal => ADP + pyridoxal 5'-phosphate; Bacillus subtilis, Arabidopsis thaliana, Homo sapiens [Newman 2006a, Rueschhoff 2013, Gandhi 2012]
- ATP + pyridoxamine -> ADP + pyridoxamine 5'-phosphate; Homo sapiens, Bacillus subtilis, Ovis aries, Plasmodium falciparum, Escherichia coli, Trypanosoma brucei [Kerry 1986a, Laine-Cessac 1997a, Park 2004, Li 2004, Tang 2005, Wrenger 2005, di Salvo 2004, Kaestner 2007, Newman 2006b, Musayev 2007, Jones 2012]
- ATP + pyridoxamine -> ADP + pyridoxamine 5'-phosphate (33% of the activity with pyridoxal); Ovis aries [Kerry 1986b]
- ATP + pyridoxamine -> ADP + pyridoxamine 5'-phosphate (not a substrate of the purified enzyme); Sus scrofa [Kwok 1979]
- ATP + pyridoxamine -> ADP + pyridoxamine 5'-phosphate (study of substrate-enzyme interaction between immobilized pyridoxamine and recombinant porcine pyridoxal kinase using surface plasmon resonance biosensor); Sus scrofa [Fong 2002]
- ATP + pyridoxamine => ADP + pyridoxamine 5'-phosphate; Bacillus subtilis, Arabidopsis thaliana, Homo sapiens [Newman 2006a, Rueschhoff 2013, Gandhi 2012]
- ATP + pyridoxine -> ADP + pyridoxine 5'-phosphate; Rattus norvegicus, Saccharomyces pastorianus, Bos taurus, Enterococcus faecalis, Lacticaseibacillus casei, Homo sapiens, Ovis aries, Bacillus subtilis, Plasmodium falciparum, Escherichia coli, Trypanosoma brucei, Staphylococcus aureus, Staphylococcus aureus ATCC 700699 [Takeuchi 1985, McCormick 1961b, Kerry 1986a, Chern 1975a, Chern 1975b, Karawya 1982, Park 2004, Li 2004, Tang 2005, Wrenger 2005, di Salvo 2004, Kaestner 2007, Flanagan 2006, Safo 2006, Newman 2006b, Musayev 2007, Jones 2012, Nodwell 2014]
- ATP + pyridoxine -> ADP + pyridoxine 5'-phosphate (40% of the activity with pyridoxal); Ovis aries [Kerry 1986b]
- ATP + pyridoxine -> ADP + pyridoxine 5'-phosphate (46% of the activity with pyridoxal); Sus scrofa [Kwok 1979]
- ATP + pyridoxine => ADP + pyridoxine 5'-phosphate; Bacillus subtilis, Arabidopsis thaliana [Newman 2006a, Rueschhoff 2013]
- methyl (1S)-1-[3-hydroxy-5-(hydroxymethyl)-2-methylpyridin-4-yl]-2,3,4,9-tetrahydro-1H-beta-carboline-3-carboxylate + ATP -> methyl (1S)-1-[3-hydroxy-2-methyl-5-[(phosphonooxy)methyl]pyridin-4-yl]-2,3,4,9-tetrahydro-1H-beta-carboline-3-carboxylate + ADP (product: very probably: methyl (1S)-1-[3-hydroxy-2-methyl-5-[(phosphonooxy)methyl]pyridin-4-yl]-2,3,4,9-tetrahydro-1H-beta-carboline-3-carboxylate is an inhibitor of Plasmodium falciparum ornithine decarboxylase); Plasmodium falciparum [Mueller 2009]
- methyl N-[[3-hydroxy-5-(hydroxymethyl)-2-methylpyridin-4-yl]methyl]histidinate + ATP -> methyl N-([3-hydroxy-2-methyl-5-[(phosphonooxy)methyl]pyridin-4-yl]methyl)histidinate + ADP (product: methyl N-([3-hydroxy-2-methyl-5-[(phosphonooxy)methyl]pyridin-4-yl]methyl)histidinate is an inhibitor of Plasmodium falciparum ornithine decarboxylase: IC50 = 0.058 mM); Plasmodium falciparum [Mueller 2009]
- methyl N-[[3-hydroxy-5-(hydroxymethyl)-2-methylpyridin-4-yl]methyl]tryptophanate + ATP -> methyl N-([3-hydroxy-2-methyl-5-[(phosphonooxy)methyl]pyridin-4-yl]methyl)tryptophanate + ADP (product: methyl N-([3-hydroxy-2-methyl-5-[(phosphonooxy)methyl]pyridin-4-yl]methyl)tryptophanate is an inhibitor of Plasmodium falciparum ornithine decarboxylase: IC50 = 0.064 mM); Plasmodium falciparum [Mueller 2009]
- pyridoxal + ATP -> pyridoxal 5'-phosphate + ADP; Homo sapiens, Plasmodium falciparum [Gandhi 2009, Mueller 2009]
- pyridoxamine + ATP -> pyridoxamine 5'-phosphate; Plasmodium falciparum [Mueller 2009]
- pyridoxine + ATP -> pyridoxine 5'-phosphate; Plasmodium falciparum [Mueller 2009]

References:
[Takeuchi 1985] Takeuchi, F.; Tsubouchi, R.; Shibata, Y. Effect of tryptophan metabolites on the activities of rat liver pyridoxal kinase and pyridoxamine 5-phosphate oxidase in vitro (1985), Biochem. J., 227, 537-544.
[McCormick 1961a] McCormick, D.B.; Gregory, M.E.; Snell, E.E. Pyridoxal phosphokinases. I. Assay, distribution, purification, and properties (1961), J. Biol. Chem., 236, 2076-2084.
[McCormick 1961b] McCormick, D.B.; Snell, E.E. Pyridoxal phosphokinase. II. Effects of inhibitors (1961), J. Biol. Chem., 236, 2085-2088.
[Hirakawa-Sakurai 1993] Hirakawa-Sakurai, T.; Ohkawa, K.; Matsuda, M. Purification and properties of pyridoxal kinase from bovine brain (1993), Mol. Cell. Biochem., 119, 203-207.
[Kerry 1986a] Kerry, J.A.; Kwok, F. Purification and characterization of pyridoxal kinase from human erythrocytes (1986), Prep. Biochem., 16, 199-216.
[Solomon 1976] Solomon, L.R.; Hillman, R.S. Pyridoxine kinase activity in human erythrocytes and leukocytes: assay and properties (1976), Biochem. Med., 16, 223-233.
[Chern 1975a] Chern, C.J.; Beutler, E. Purification and characterization of human erythrocyte pyridoxine kinase (1975), Clin. Chim. Acta, 61, 353-365.
[Gaeng 1973] Gaeng, V.; von Collins, E.N. Inhibition of pyridoxal kinase from rat liver in vitro by aromatic and aliphatic amines (1973), Int. J. Vitam. Nutr. Res., 43, 318-323.
[Arone 1989] Arone, A.; Rogers, P.; Scholz, G.; Kwok, F. Crystallization and preliminary X-ray studies of pyridoxal kinase from sheep brain (1989), J. Biol. Chem., 264, 4322-4323.
[Abercrombie 1980] Abercrombie, D.M.; Martin, D.L. Inhibition of pyridoxal kinase by the pyridoxal-gamma-aminobutyrate imine (1980), J. Biol. Chem., 255, 79-84.
[Karawya 1981] Karawya, E.; Mostafa, M.H.; Osman, N. The kinetic mechanism of inhibition of liver pyridoxal kinase with tryptophan metabolites (1981), Biochim. Biophys. Acta, 657, 153-158.
[Kwok 1986] Kwok, F.; Kerry, J.A.; Churchich, J.E. Sheep brain pyridoxal kinase: fluorescence spectroscopy of the dimeric enzyme (1986), Biochim. Biophys. Acta, 874, 167-173.
[Neary 1972] Neary, J.T.; Meneely, R.L.; Grever, M.R.; Diven, W.F. The interactions between biogenic amines and pyridoxal, pyridoxal phosphate, and pyridoxal kinase (1972), Arch. Biochem. Biophys., 151, 42-47.
[Chern 1975b] Chern, C.J.; Beutler, E. Assay for human erythrocyte pyridoxine kinase (1975), Anal. Biochem., 67, 97-109.
[Kerry 1986b] Kerry, J.A.; Rohde, M.; Kwok, F. Brain pyridoxal kinase. Purification and characterization (1986), Eur. J. Biochem., 158, 581-585.
[Kwok 1979] Kwok, F.; Churchich, J.E. Brain pyridoxal kinase. Purification, substrate specificities, and sensitized photodestruction of an essential histidine (1979), J. Biol. Chem., 254, 6489-6495.
[Karawya 1982] Karawya, E.; Fonda, M.L. Physical and kinetic properties of sheep liver pyridoxine kinase (1982), Arch. Biochem. Biophys., 216, 170-177.
[Li 2002] Li, M.H.; Kwok, F.; An, X.M.; Chang, W.R.; Lau, C.K.; Zhang, J.P.; Liu, S.Q.; Leung, Y.C.; Jiang, T.; Liang, D.C. Crystallization and preliminary crystallographic studies of pyridoxal kinase from sheep brain (2002), Acta Crystallogr. Sect. D, 58, 1479-1481.
[Maras 1999] Maras, B.; Valiante, S.; Orru, S.; Simmaco, M.; Barra, D.; Churchich, J.E. Structure of pyridoxal kinase from sheep brain and role of the tryptophanyl residues (1999), J. Protein Chem., 18, 259-268.
[Shi 2002] Shi, H.; Zhu, J.K. SOS4, a pyridoxal kinase gene, is required for root hair development in Arabidopsis (2002), Plant Physiol., 129, 585-593.
[Yang 1998] Yang, Y.; Tsui, H.C.; Man, T.K.; Winkler, M.E. Identification and function of the pdxY gene, which encodes a novel pyridoxal kinase involved in the salvage pathway of pyridoxal 5'-phosphate biosynthesis in Escherichia coli K-12 (1998), J. Bacteriol., 180, 1814-1821.
[Laine-Cessac 1997a] Laine-Cessac, P.; Cailleux, A.; Allain, P. Mechanisms of the inhibition of human erythrocyte pyridoxal kinase by drugs (1997), Biochem. Pharmacol., 54, 863-870.
[Lee 2000] Lee, H.S.; Moon, B.J.; Choi, S.Y.; Kwon, O.S. Human pyridoxal kinase: overexpression and properties of the recombinant enzyme (2000), Mol. Cells, 10, 452-459.
[Scott 1997] Scott, T.C.; Phillips, M.A. Characterization of Trypanosoma brucei pyridoxal kinase: purification, gene isolation and expression in Escherichia coli (1997), Mol. Biochem. Parasitol., 88, 1-11.
[Cho 1997] Cho, J.J.; Kim, S.K.; Kim, Y.T. Catalytic and structural properties of pyridoxal kinase (1997), J. Biochem. Mol. Biol., 30, 125-131.
[Laine-Cessac 1997b] Laine-Cessac, P.; Allain, P. Kinetic studies of the effects of K+, Na+, and Li+ on the catalytic activity of human erythrocyte pyridoxal kinase (1997), Enzyme Protein, 49, 291-304.
[Fong 2002] Fong, C.C.; Lai, W.P.; Leung, Y.C.; Lo, S.C.; Wong, M.S.; Yang, M. Study of substrate-enzyme interaction between immobilized pyridoxamine and recombinant porcine pyridoxal kinase using surface plasmon resonance biosensor (2002), Biochim. Biophys. Acta, 1596, 95-107.
[Park 2004] Park, J.H.; Burns, K.; Kinsland, C.; Begley, T.P. Characterization of two kinases involved in thiamine pyrophosphate and pyridoxal phosphate biosynthesis in Bacillus subtilis: 4-amino-5-hydroxymethyl-2methylpyrimidine kinase and pyridoxal kinase (2004), J. Bacteriol., 186, 1571-1573.
[Cheung 2003] Cheung, P.Y.; Fong, C.C.; Ng, K.T.; Lam, W.C.; Leung, Y.C.; Tsang, C.W.; Yang, M.; Wong, M.S. Interaction between pyridoxal kinase and pyridoxal-5-phosphate-dependent enzymes (2003), J. Biochem., 134, 731-738.
[Li 2004] Li, M.H.; Kwok, F.; Chang, W.R.; Liu, S.Q.; Lo, S.C.; Zhang, J.P.; Jiang, T.; Liang, D.C. Conformational changes in the reaction of pyridoxal kinase (2004), J. Biol. Chem., 279, 17459-17465.
[Tang 2005] Tang, L.; Li, M.H.; Cao, P.; Wang, F.; Chang, W.R.; Bach, S.; Reinhardt, J.; Ferandin, Y.; Galons, H.; Wan, Y.; Gray, N.; Meijer, L.; Jiang, T.; Liang, D.C. Crystal structure of pyridoxal kinase in complex with roscovitine and derivatives (2005), J. Biol. Chem., 280, 31220-31229.
[Wrenger 2005] Wrenger, C.; Eschbach, M.L.; Muller, I.B.; Warnecke, D.; Walter, R.D. Analysis of the vitamin B6 biosynthesis pathway in the human malaria parasite Plasmodium falciparum (2005), J. Biol. Chem., 280, 5242-5248.
[Hwang 2004] Hwang, I.K.; Yoo, K.Y.; Kim, D.S.; Eum, W.S.; Park, J.K.; Park, J.; Kwon, O.S.; Kang, T.C.; Choi, S.Y.; Won, M.H. Changes of pyridoxal kinase expression and activity in the gerbil hippocampus following transient forebrain ischemia (2004), Neuroscience, 128, 511-518.
[di Salvo 2004] di Salvo, M.L.; Hunt, S.; Schirch, V. Expression, purification, and kinetic constants for human and Escherichia coli pyridoxal kinases (2004), Protein Expr. Purif., 36, 300-306.
[Newman 2006a] Newman, J.A.; Das, S.K.; Sedelnikova, S.E.; Rice, D.W. Cloning, purification and preliminary crystallographic analysis of a putative pyridoxal kinase from Bacillus subtilis (2006), Acta Crystallogr. Sect. F, F62, 1006-1009.
[Kim 2005] Kim, D.W.; Kim, C.K.; Choi, S.H.; Choi, H.S.; Kim, S.Y.; An, J.J.; Lee, S.R.; Lee, S.H.; Kwon, O.S.; Kang, T.C.; Won, M.H.; Cho, Y.J.; Cho, S.W.; Kang, J.H.; Kim, T.Y.; Lee, K.S.; Park, J.; Eum, W.S.; Choi, S.Y. Tat-mediated protein transduction of human brain pyridoxal kinase into PC12 cells (2005), Biochimie, 87, 481-487.
[Kaestner 2007] Kaestner, U.; Hallmen, C.; Wiese, M.; Leistner, E.; Drewke, C. The human pyridoxal kinase, a plausible target for ginkgotoxin from Ginkgo biloba (2007), FEBS J., 274, 1036-1045.
[Flanagan 2006] Flanagan, J.M.; Beutler, E. The genetic basis of human erythrocyte pyridoxal kinase activity variation (2006), Haematologica, 91, 801-804.
[Safo 2006] Safo, M.K.; Musayev, F.N.; di Salvo, M.L.; Hunt, S.; Claude, J.B.; Schirch, V. Crystal structure of pyridoxal kinase from the Escherichia coli pdxK gene: implications for the classification of pyridoxal kinases (2006), J. Bacteriol., 188, 4542-4552.
[Bach 2005] Bach, S.; Knockaert, M.; Reinhardt, J.; Lozach, O.; Schmitt, S.; Baratte, B.; Koken, M.; Coburn, S.P.; Tang, L.; Jiang, T.; Liang, D.C.; Galons, H.; Dierick, J.F.; Pinna, L.A.; Meggio, F.; Totzke, F.; Schaechtele, C.; Lerman, A.S.; Carnero, A.; Wan, Y.; Gray, N.; Meijer, L. Roscovitine targets, protein kinases and pyridoxal kinase (2005), J. Biol. Chem., 280, 31208-31219.
[Newman 2006b] Newman, J.A.; Das, S.K.; Sedelnikova, S.E.; Rice, D.W. The crystal structure of an ADP complex of Bacillus subtilis pyridoxal kinase provides evidence for the parallel emergence of enzyme activity during evolution (2006), J. Mol. Biol., 363, 520-530.
[Cao 2006] Cao, P.; Gong, Y.; Tang, L.; Leung, Y.C.; Jiang, T. Crystal structure of human pyridoxal kinase (2006), J. Struct. Biol., 154, 327-332.
[Musayev 2007] Musayev, F.N.; Di Salvo, M.L.; Ko, T.P.; Gandhi, A.K.; Goswami, A.; Schirch, V.; Safo, M.K. Crystal Structure of human pyridoxal kinase: Structural basis of M+ and M2+ activation (2007), Protein Sci., 16, 2184-2194.
[Kwak 2009a] Kwak, S.E.; Kim, J.E.; Kim, D.W.; Kwon, O.S.; Choi, S.Y.; Kang, T.C. Pyridoxine 5-phosphate oxidase, not pyridoxal kinase, involves in long-term potentiation induction in the rat dentate gyrus (2009), Hippocampus, 19, 45-56.
[Shi 2007] Shi, R.; Zhang, J.; Jiang, C.; Huang, L. Bombyx mori pyridoxal kinase cDNA cloning and enzymatic characterization (2007), J. Genet. Genomics, 34, 683-690.
[Gonzalez 2007] Gonzalez, E.; Danehower, D.; Daub, M.E. Vitamer levels, stress response, enzyme activity, and gene regulation of Arabidopsis lines mutant in the pyridoxine/pyridoxamine 5-phosphate oxidase (PDX3) and the pyridoxal kinase (SOS4) genes involved in the vitamin B6 salvage pathway (2007), Plant Physiol., 145, 985-996.
[Yu 2008] Yu, S.; Luo, L. Expression analysis of a novel pyridoxal kinase messenger RNA splice variant, PKL, in oil rape suffering abiotic stress and phytohormones (2008), Acta Biochim. Biophys. Sin. (Shanghai), 40, 1005-1014.
[Gandhi 2009] Gandhi, A.K.; Ghatge, M.S.; Musayev, F.N.; Sease, A.; Aboagye, S.O.; di Salvo, M.L.; Schirch, V.; Safo, M.K. Kinetic and structural studies of the role of the active site residue Asp235 of human pyridoxal kinase (2009), Biochem. Biophys. Res. Commun., 381, 12-15.
[Kwak 2009b] Kwak, S.E.; Kim, J.E.; Kim, D.W.; Kwon, O.S.; Choi, S.Y.; Kang, T.C. Enhanced pyridoxal 5-phosphate synthetic enzyme immunoreactivities do not contribute to GABAergic inhibition in the rat hippocampus following pilocarpine-induced status epilepticus (2009), Neuroscience, 159, 1108-1118.
[Mueller 2009] Mueller, I.B.; Wu, F.; Bergmann, B.; Knoeckel, J.; Walter, R.D.; Gehring, H.; Wrenger, C. Poisoning pyridoxal 5-phosphate-dependent enzymes: a new strategy to target the malaria parasite Plasmodium falciparum (2009), PLoS ONE, 4, e4406.
[Huang 2011] Huang, S.; Ma, W.; Zhang, P.; Zhang, J.; Xie, Y.; Huang, L. Recombinant expression, purification and characterization of Bombyx mori (Lepidoptera: Bombycidae) pyridoxal kinase (2011), Eur. J. Entomol., 108, 25-34.
[Jones 2012] Jones, D.C.; Alphey, M.S.; Wyllie, S.; Fairlamb, A.H. Chemical, genetic and structural assessment of pyridoxal kinase as a drug target in the African trypanosome (2012), Mol. Microbiol., 86, 51-64.
[Rueschhoff 2013] Rueschhoff, E.E.; Gillikin, J.W.; Sederoff, H.W.; Daub, M.E. The SOS4 pyridoxal kinase is required for maintenance of vitamin B6-mediated processes in chloroplasts (2013), Plant Physiol. Biochem., 63, 281-291.
[Gandhi 2012] Gandhi, A.K.; Desai, J.V.; Ghatge, M.S.; di Salvo, M.L.; Di Biase, S.; Danso-Danquah, R.; Musayev, F.N.; Contestabile, R.; Schirch, V.; Safo, M.K. Crystal structures of human pyridoxal kinase in complex with the neurotoxins, ginkgotoxin and theophylline: insights into pyridoxal kinase inhibition (2012), PLoS ONE, 7, e40954.
[Kronenberger 2014] Kronenberger, T.; Lunev, S.; Wrenger, C.; Groves, M.R. Purification, crystallization and preliminary X-ray diffraction analysis of pyridoxal kinase from Plasmodium falciparum (PfPdxK) (2014), Acta Crystallogr. Sect. F, 70, 1550-1555.
[Kim 2016] Kim, M.I.; Hong, M. Crystal structure and catalytic mechanism of pyridoxal kinase from Pseudomonas aeruginosa (2016), Biochem. Biophys. Res. Commun., 478, 300-306.
[di Salvo 2015] di Salvo, M.L.; Nogues, I.; Parroni, A.; Tramonti, A.; Milano, T.; Pascarella, S.; Contestabile, R. On the mechanism of Escherichia coli pyridoxal kinase inhibition by pyridoxal and pyridoxal 5-phosphate (2015), Biochim. Biophys. Acta, 1854, 1160-1166.
[Navarro 2013] Navarro, F.; Ramirez-Sarmiento, C.A.; Guixe, V. Catalytic and regulatory roles of species involved in metal-nucleotide equilibriums in human pyridoxal kinase (2013), Biometals, 26, 805-812.
[Castro-Fernandez 2014] Castro-Fernandez, V.; Bravo-Moraga, F.; Ramirez-Sarmiento, C.A.; Guixe, V. Emergence of pyridoxal phosphorylation through a promiscuous ancestor during the evolution of hydroxymethyl pyrimidine kinases (2014), FEBS Lett., 588, 3068-3073.
[Kimura 2014] Kimura, T.; Shirakawa, R.; Yaoita, N.; Hayashi, T.; Nagano, K.; Horiuchi, H. The antimalarial drugs chloroquine and primaquine inhibit pyridoxal kinase, an essential enzyme for vitamin B6 production (2014), FEBS Lett., 588, 3673-3676.
[Nodwell 2014] Nodwell, M.B.; Koch, M.F.; Alte, F.; Schneider, S.; Sieber, S.A. A subfamily of bacterial ribokinases utilizes a hemithioacetal for pyridoxal phosphate salvage (2014), J. Am. Chem. Soc., 136, 4992-4999.
[Ramos 2019] Ramos, R.J.; Albersen, M.; Vringer, E.; Bosma, M.; Zwakenberg, S.; Zwartkruis, F.; Jans, J.J.M.; Verhoeven-Duif, N.M. Discovery of pyridoxal reductase activity as part of human vitamin B6 metabolism (2019), Biochim. Biophys. Acta, 1863, 1088-1097 .
[Gao 2019] Gao, K.; Wang, W.; Kronenberger, T.; Wrenger, C.; Groves, M. The crystal structure of the Plasmodium falciparum PdxK provides an experimental model for pro-drug activation (2019), Crystals, 9, 534 .
[Kim 2017] Kim, J.H.; Kim, J.; Kim, H.J.; Sathiyanarayanan, G.; Bhatia, S.K.; Song, H.S.; Choi, Y.K.; Kim, Y.G.; Park, K.; Yang, Y.H. Biotransformation of pyridoxal 5-phosphate from pyridoxal by pyridoxal kinase (pdxY) to support cadaverine production in Escherichia coli (2017), Enzyme Microb. Technol., 104, 9-15 .
[Deka 2019] Deka, G.; Kalyani, J.N.; Jahangir, F.B.; Sabharwal, P.; Savithri, H.S.; Murthy, M.R.N. Structural and functional studies on Salmonella typhimurium pyridoxal kinase the first structural evidence for the formation of Schiff base with the substrate (2019), FEBS J., 286, 3684-3700 .
[Kumar 2018] Kumar, V.; Sharma, M.; Rakesh, B.R.; Malik, C.K.; Neelagiri, S.; Neerupudi, K.B.; Garg, P.; Singh, S. Pyridoxal kinase a vitamin B6 salvage pathway enzyme from Leishmania donovani (2018), Int. J. Biol. Macromol., 119, 320-334 .
[Are 2020] Are, S.; Gatreddi, S.; Jakkula, P.; Qureshi, I.A. Structural attributes and substrate specificity of pyridoxal kinase from Leishmania donovani (2020), Int. J. Biol. Macromol., 152, 812-827 .
[Mascolo 2019] Mascolo, E.; Barile, A.; Mecarelli, L.S.; Amoroso, N.; Merigliano, C.; Massimi, A.; Saggio, I.; Hansen, T.; Tramonti, A.; Di Salvo, M.L.; Barbetti, F.; Contestabile, R.; Verni, F. The expression of four pyridoxal kinase (PDXK) human variants in Drosophila impacts on genome integrity (2019), Sci. Rep., 9, 14188 .